Organism: Drosophila melanogaster

Ligands in cell-cell communication lists:
1. BthD (Selenoprotein BthD): listed by FlyPhoneDB2; other; low rank; prediction
2. [this receptor] (Fasciclin-3): listed by FlyPhoneDB2; other; high rank; annotation
3. Mmp1: listed by FlyPhoneDB2; other; moderate rank; prediction
4. Mmp2 (Matrix metalloproteinase-2): listed by FlyPhoneDB2; other; moderate rank; prediction

Receptor: Fas3
Protein name: Fasciclin-3